Hormonal Regulation of the Repair of UV Photoproducts in Melanocytes by the Melanocortin Signaling Axis
Hormonal Regulation of the Repair of UV Photoproducts in Melanocytes by the Melanocortin Signaling Axis. Stuart G. Jarrett, et al. Photochem Photobiol. ;93(1):245-258. PMC5315647, Figure 7

Melanocortins such as α-MSH and ACTH, produced in the pituitary and the epidermis, act as high-affinity agonistic ligands to the MC1R, a Gs-protein coupled receptor on the surface of melanocytes. As a result, adenylyl cyclase is activated and cytoplasmic levels of the second messenger cAMP increase. This leads to activation of cAMP-dependent protein kinase (protein kinase A; PKA) and upregulation of the cAMP responsive binding element (CREB) and microphthalmia (Mitf) transcription factors. Together, CREB and Mitf stimulate melanin production through increased expression of melanin biosynthetic enzymes such as tyrosinase. Through increased production and accumulation of UV-blocking melanin pigments, the skin is better protected against UV insults. In addition to stimulating melanin production, MC1R/cAMP signaling also enhances the ability of melanocytes to resist and recover from UV damage by boosting nucleotide excision repair (nucleotide excision repair), the genome maintenance pathway charged with the removal of mutagenic UV photolesions.

Possible Homo sapiens genes, matched automatically to the figure's text: POMC, MC1R, MITF, ATR, XPA
